Pathway figure: BMPR2 and TGFB crosstalk with other signaling pathways in PH
Paper: Signaling pathways and targeted therapy for pulmonary hypertension. Joseph Adu-Amankwaah, et al. Signal Transduct Target Ther. 2025;10(NA). PMC12209467, F8
Possible Homo sapiens genes, matched automatically to the figure's text: BMPR2, HMGB1, TLR4, TNF, BMP6, CTNNB1, SMAD1, SMAD2, NOTCH3, SRC, STAT1, NOTCH2, COPD, WNT5A, WNT11, FZD7, FZD8, FZD2, SMAD3, CXCL8

Caption: BMPR2 and TGF-β crosstalk with other signaling pathways in PH. a, b The networks of BMPR2 and other signaling pathways in PH. In PAECs, reduced BMPR2 signaling activates TGF-β, triggering EndMT and inflammation through Smad1/5, Smad2/3, and p38 pathways. Additionally, reduced BMPR2 signaling activates ERK1/2 pathways, promoting anti-apoptosis. In PASMCs, reduced BMPR2 signaling, influenced by ET-1 and HMGB1-induced apoptosis, supports proliferation and survival via the TGF-β/Smad1/5/8, and p38 pathways. Hypoxia and MCT stimulate HIF-1α and NF-κB, reducing BMPR2 expression through miR-130a, which promotes EndMT, inflammation, and apoptosis by suppressing β-catenin pathways in PAECs. In PASMCs, PH-induced TNF downregulates BMPR2 signaling, driving cell proliferation and glycolysis through the activation of BMP6/ALK2 and β-catenin, while suppressing miR-124-3p. c The networks of TGF-β and other signaling pathways in PH. Factors such as TGF-β, PDGF, hypoxia, and the condition of COPD contribute to cell proliferation, inflammation, EndMT, ECM remodeling, fibrosis, and myofibroblast differentiation across various cell types (PAECs, PASMCs, PAFs and RVFs), primarily through the activation of the TGFβR and its interactions with key pathways like PI3K/Akt, MAPKs, HIF-1α, and Wnt/β-catenin. PASMC pulmonary artery smooth muscle cell, BMPR2 bone morphogenetic protein receptor type 2, TGF-β transforming growth factor beta, TGFβR transforming growth factor beta receptor, PAEC pulmonary artery endothelial cell, ET-1 endothelin-1, HMGB1 high-mobility group box 1, Akt protein kinase B, ERK1/2 extracellular signal-regulated kinase 1/2, p38 mitogen-activated protein kinase, NF-κB nuclear factor kappa-light-chain-enhancer of activated B cells, HIF-1α hypoxia-inducible factor 1-alpha, MAPKs mitogen-activated protein kinases, miR microRNA, ID inhibitor of differentiation, PI3K phosphoinositide 3-kinase, Notch3 Notch receptor 3, PDGF platelet-derived growth factor, ROS reactive oxygen species, Wnt5a/b Wnt family member 5A/B, COPD chronic obstructive pulmonary disease, IPAH idiopathic pulmonary arterial hypertension, ECM extracellular matrix, EndMT endothelial-to-mesenchymal transition, Skp2 S-phase kinase-associated protein 2, Hes1 hairy and enhancer of split 1, p27Kip1 cyclin-dependent kinase inhibitor 1B, N1-ICD Notch1 intracellular domain, p21 cyclin-dependent kinase inhibitor 1A, Bcl-2 B-cell lymphoma 2, survivin Baculoviral IAP repeat-containing 5
